A KEGG ortholog group

[Reactions catalysed]
* Sphingomyelin + H2O <=> N-Acylsphingosine + Choline phosphate (R02541)

[Pathways]
* Sphingolipid metabolism (map00600)
* Metabolic pathways (map01100)

[Functional classification]
* Enzymes > 3. Hydrolases > 3.1  Acting on ester bonds > 3.1.4  Phosphoric-diester hydrolases > 3.1.4.12  this ortholog

The ortholog described above: sphingomyelin phosphodiesterase
KEGG ortholog K28874
Symbol: spmT
EC: 3.1.4.12

[Genes in model organisms]
* Mycobacterium tuberculosis H37Rv: Rv0888

[Cross-references]
* COG: COG3021
* GO: 0004767

[References]
* Speer A et al. Surface hydrolysis of sphingomyelin by the outer membrane protein Rv0888 supports replication of Mycobacterium tuberculosis in macrophages. Mol Microbiol 97:881-97 (2015) PMID:26036301
